Cetrorelix
KEGG drug group DG00505

[Members]
D07665  Cetrorelix (INN)
D01685  Cetrorelix acetate (JAN/USAN)  <JP/US>

[Comment]
ATC code: H01CC02
